Bendroflumethiazide Action Pathway
Source: PathBank, through Pathway Commons. Organism: Homo sapiens.
The pairs below are inferred automatically from reactions and complexes. Any citations are for those, not for the pair itself.

Binary relations derived from the pathway's reactions:
Each of ATP1A1, ATP1A2, ATP1A3, ATP1A4, ATP1B1, ATP1B2, ATP1B3 catalyses a step that precedes the step catalysed by SCN5A, SCNN1A, SCNN1B, SCNN1D, SCNN1G [PMID 1309946, 1325650, 2430951, 2477373, 2559024, 2838329 and 51 more]; SLC12A1 [PMID 2430951, 2477373, 2559024, 2838329, 7629105, 8640224 and 17 more]; SLC12A3 [PMID 2430951, 2477373, 2559024, 2838329, 8528245, 8670281 and 16 more]; SLC12A6 [PMID 2430951, 2477373, 2559024, 2838329, 8663127, 8798450 and 20 more]; SLC1A1 [PMID 2430951, 2477373, 2559024, 2838329, 7521911, 7791878 and 22 more]; SLC38A4 [PMID 1348489, 1376926, 7534987, 8833915, 8954799, 9159180 and 12 more]; SLC3A2 [PMID 1348489, 1376926, 2430951, 2477373, 2559024, 2838329 and 31 more]; SLC6A20 [PMID 2430951, 2477373, 2559024, 2838329, 8798450, 8833915 and 16 more]; SLC7A6 [PMID 2430951, 2477373, 2559024, 2838329, 8798450, 8833915 and 16 more]; SLC7A7 [PMID 2430951, 2477373, 2559024, 2838329, 8798450, 8833915 and 19 more]; SNTA1, SNTB1, SNTB2.
CLCNKA catalyses a step that precedes the step catalysed by SLC12A1 [PMID 1315307, 1321750, 1379744, 1664410, 1849271, 2155780 and 51 more]; SLC12A3 [PMID 1315307, 1321750, 1379744, 1664410, 1849271, 2155780 and 51 more]; SLC6A20.
CLIC2 catalyses a step that precedes the step catalysed by SLC12A1, SLC12A3, SLC6A20.
FXYD2 catalyses a step that precedes the step catalysed by SCN5A, SCNN1A, SCNN1B, SCNN1D, SCNN1G [PMID 1309946, 1325650, 2430951, 2477373, 2559024, 2838329 and 51 more]; SLC12A1 [PMID 2430951, 2477373, 2559024, 2838329, 7629105, 8640224 and 11 more]; SLC12A3 [PMID 2430951, 2477373, 2559024, 2838329, 8528245, 8798450 and 11 more]; SLC12A6 [PMID 2430951, 2477373, 2559024, 2838329, 8663127, 8798450 and 13 more]; SLC1A1 [PMID 2430951, 2477373, 2559024, 2838329, 7521911, 7791878 and 18 more]; SLC38A4, SNTA1, SNTB1, SNTB2; SLC3A2, SLC7A7 [PMID 2430951, 2477373, 2559024, 2838329, 8798450, 8918259 and 13 more]; SLC6A20 [PMID 2430951, 2477373, 2559024, 2838329, 8798450, 8918259 and 9 more]; SLC7A6 [PMID 2430951, 2477373, 2559024, 2838329, 8798450, 8918259 and 9 more].
HCN4 catalyses a step that precedes the step catalysed by SCN5A, SCNN1A, SCNN1B, SCNN1D, SCNN1G, SLC12A3, SLC12A6, SLC1A1, SLC38A4, SLC3A2, SLC6A20, SLC7A6, SLC7A7, SNTA1, SNTB1, SNTB2; SLC12A1 [PMID 7629105, 8640224, 9023774, 9230439, 9355073, 9452476 and 55 more].
Each of SCN5A, SCNN1A, SCNN1B, SCNN1D, SCNN1G catalyses a step that precedes the step catalysed by ATP1A1, ATP1A2, ATP1A3, ATP1A4, ATP1B1, ATP1B2, ATP1B3, FXYD2 [PMID 1309946, 1325650, 2430951, 2477373, 2559024, 2838329 and 51 more]; HCN4.
SLC12A1 catalyses a step that precedes the step catalysed by ATP1A1, ATP1A2, ATP1A3, ATP1A4, ATP1B1, ATP1B2, ATP1B3 [PMID 2430951, 2477373, 2559024, 2838329, 7629105, 8640224 and 15 more]; CLCNKA [PMID 1315307, 1321750, 1379744, 1664410, 1849271, 2155780 and 49 more]; CLIC2; FXYD2 [PMID 2430951, 2477373, 2559024, 2838329, 7629105, 8640224 and 9 more]; HCN4 [PMID 7629105, 8640224, 9023774, 9230439, 9452476, 9831708 and 53 more]; SLC12A6 [PMID 7629105, 8640224, 8663127, 10187864, 10347194, 10600773 and 7 more].
SLC12A3 catalyses a step that precedes the step catalysed by ATP1A1, ATP1A2, ATP1A3, ATP1A4, ATP1B1, ATP1B2, ATP1B3 [PMID 2430951, 2477373, 2559024, 2838329, 8528245, 8670281 and 14 more]; CLCNKA [PMID 1315307, 1321750, 1379744, 1664410, 1849271, 2155780 and 49 more]; CLIC2, HCN4; FXYD2 [PMID 2430951, 2477373, 2559024, 2838329, 8528245, 8798450 and 9 more]; SLC12A6 [PMID 8528245, 8663127, 8670281, 8812482, 10187864, 10347194 and 7 more].
SLC12A6 catalyses a step that precedes the step catalysed by ATP1A1, ATP1A2, ATP1A3, ATP1A4, ATP1B1, ATP1B2, ATP1B3 [PMID 2430951, 2477373, 2559024, 2838329, 8663127, 8798450 and 19 more]; FXYD2 [PMID 2430951, 2477373, 2559024, 2838329, 8663127, 8798450 and 12 more]; HCN4; SLC12A1 [PMID 7629105, 8640224, 8663127, 9355073, 9585600, 10187864 and 8 more]; SLC12A3 [PMID 8528245, 8663127, 8670281, 8812482, 10187864, 10347194 and 8 more]; SLC6A20 [PMID 8663127, 10187864, 10347194, 10600773, 12657561, 12739168 and 6 more].
SLC1A1 catalyses a step that precedes the step catalysed by ATP1A1, ATP1A2, ATP1A3, ATP1A4, ATP1B1, ATP1B2, ATP1B3 [PMID 2430951, 2477373, 2559024, 2838329, 7521911, 7791878 and 19 more]; FXYD2 [PMID 2430951, 2477373, 2559024, 2838329, 7521911, 7791878 and 15 more]; HCN4.
SLC38A4 catalyses a step that precedes the step catalysed by ATP1A1, ATP1A2, ATP1A3, ATP1A4, ATP1B1, ATP1B2, ATP1B3 [PMID 1348489, 1376926, 7534987, 8833915, 8954799, 9159180 and 12 more]; FXYD2, HCN4.
SLC3A2 catalyses a step that precedes the step catalysed by ATP1A1, ATP1A2, ATP1A3, ATP1A4, ATP1B1, ATP1B2, ATP1B3 [PMID 1348489, 1376926, 2430951, 2477373, 2559024, 2838329 and 27 more]; FXYD2 [PMID 2430951, 2477373, 2559024, 2838329, 8798450, 8918259 and 9 more]; HCN4.
SLC6A20 catalyses a step that precedes the step catalysed by ATP1A1, ATP1A2, ATP1A3, ATP1A4, ATP1B1, ATP1B2, ATP1B3 [PMID 2430951, 2477373, 2559024, 2838329, 8798450, 8833915 and 15 more]; CLCNKA, CLIC2, HCN4; FXYD2 [PMID 2430951, 2477373, 2559024, 2838329, 8798450, 8918259 and 8 more]; SLC12A6 [PMID 8663127, 10187864, 10347194, 10600773, 12657561, 12739168 and 6 more].
SLC7A6 catalyses a step that precedes the step catalysed by ATP1A1, ATP1A2, ATP1A3, ATP1A4, ATP1B1, ATP1B2, ATP1B3 [PMID 2430951, 2477373, 2559024, 2838329, 8798450, 8833915 and 16 more]; FXYD2 [PMID 2430951, 2477373, 2559024, 2838329, 8798450, 8918259 and 9 more]; HCN4.
SLC7A7 catalyses a step that precedes the step catalysed by ATP1A1, ATP1A2, ATP1A3, ATP1A4, ATP1B1, ATP1B2, ATP1B3 [PMID 2430951, 2477373, 2559024, 2838329, 8798450, 8833915 and 15 more]; FXYD2 [PMID 2430951, 2477373, 2559024, 2838329, 8798450, 8918259 and 9 more]; HCN4.
Each of SNTA1, SNTB1, SNTB2 catalyses a step that precedes the step catalysed by ATP1A1, ATP1A2, ATP1A3, ATP1A4, ATP1B1, ATP1B2, ATP1B3, FXYD2, HCN4.
Each of ATP1A1, ATP1A2, ATP1A3, ATP1A4, ATP1B1, ATP1B2, ATP1B3 controls transport of the chemical sodium(1+) [PMID 2430951, 2477373, 2559024, 2838329, 8798450, 8918259 and 7 more]; potassium(1+) [PMID 2430951, 2477373, 2559024, 2838329, 8798450, 8833915 and 10 more].
CLCNKA controls transport of the chemical chloride [PMID 1315307, 1321750, 1379744, 1664410, 1849271, 2155780 and 47 more].
CLIC2 controls transport of the chemical chloride.
FXYD2 controls transport of the chemical potassium(1+), sodium(1+) [PMID 2430951, 2477373, 2559024, 2838329, 8798450, 8918259 and 7 more].
HCN4 controls transport of the chemical sodium(1+); potassium(1+) [PMID 9023774, 9230439, 9452476, 9831708, 10025409, 10219239 and 51 more].
Each of SCN5A, SCNN1A, SCNN1B, SCNN1D, SCNN1G controls transport of the chemical sodium(1+) [PMID 1309946, 1325650, 7720699, 8626462, 8987816, 9037075 and 38 more].
SLC12A1 controls transport of the chemical chloride, potassium(1+) [PMID 7629105, 8640224, 10617769, 12657561, 12739168]; sodium(1+) [PMID 7629105, 8640224].
SLC12A3 controls transport of the chemical chloride [PMID 8528245, 8670281, 8812482, 12739168]; sodium(1+) [PMID 8528245, 8812482].
SLC12A6 controls transport of the chemical chloride, potassium(1+) [PMID 8663127, 10187864, 10347194, 10600773, 12106695, 12368912 and 3 more].
SLC14A2 controls transport of the chemical urea [PMID 2490366, 7989337, 8063771, 8559252, 8647271, 8806637 and 14 more].
SLC1A1 controls transport of the chemical L-alpha-amino acid; sodium(1+) [PMID 7521911, 7791878, 7859077, 7914198, 9108121, 11242046 and 2 more].
SLC22A2 controls transport of the chemical organic cation.
SLC22A6 controls transport of the chemical bendroflumethiazide, organic anion.
SLC38A4 controls transport of the chemical L-alpha-amino acid, sodium(1+).
Each of SLC3A1, SLC7A9 controls transport of the chemical L-cysteine.
SLC3A2 controls transport of the chemical L-alpha-amino acid, amino acid; sodium(1+) [PMID 9878049, 10903140].
SLC4A1 controls transport of the chemical hydrogencarbonate [PMID 2594752, 3015590, 7506871, 7530501, 7683425, 7923606 and 11 more].
SLC6A20 controls transport of the chemical chloride [PMID 15632147, 18195088, 18400692, 19184091, 19657969]; proline; sodium(1+) [PMID 15632147].
Each of SLC7A5, SLC7A8 controls transport of the chemical amino acid.
Each of SLC7A6, SLC7A7 controls transport of the chemical L-alpha-amino acid; sodium(1+) [PMID 9878049, 10903140].
Each of SNTA1, SNTB1, SNTB2 controls transport of the chemical sodium(1+).
Found in complexes with one another: ATP1A1, ATP1A2, ATP1A3, ATP1A4, ATP1B1, ATP1B2, ATP1B3, FXYD2 [PMID 14681455, 18075585, 19542013, 21228272, 25772291, 35803952 and 1 more].
Found in complexes with one another: SLC3A2, SLC7A5 [PMID 9751058, 14681455, 30867591, 33758168].
Found in complexes with one another: SLC3A2, SLC7A6 [PMID 10903140, 11311135, 14681455, 23940088, 36830670].
Found in complexes with one another: SLC3A2, SLC7A7 [PMID 9878049, 11311135, 14681455, 23940088, 36830670].
Found in complexes with one another: SLC3A2, SLC7A8 [PMID 11507094, 14681455, 33758168, 36310334].
Found in complexes with one another: SCNN1A, SCNN1B, SCNN1D, SCNN1G [PMID 7499195, 12136275, 14681455, 15821171, 16423824, 21775436 and 1 more].
Found in complexes with one another: SLC3A1, SLC7A9 [PMID 14681455, 32494597, 32817565].

Genes (36): ATP1A1, ATP1A2, ATP1A3, ATP1A4, ATP1B1, ATP1B2, ATP1B3, CLCNKA, CLIC2, FXYD2, HCN4, SCN5A, SCNN1A, SCNN1B, SCNN1D, SCNN1G, SLC12A1, SLC12A3, SLC12A6, SLC14A2, SLC1A1, SLC22A2, SLC22A6, SLC38A4, SLC3A1, SLC3A2, SLC4A1, SLC6A20, SLC7A5, SLC7A6, SLC7A7, SLC7A8, SLC7A9, SNTA1, SNTB1, SNTB2
Small molecules (12): L-alpha-amino acid; L-cysteine; amino acid; bendroflumethiazide; chloride; hydrogencarbonate; organic anion; organic cation; potassium(1+); proline; sodium(1+); urea